MAGEB1: pathway-derived functional interactions
Reactome functional interaction network. Organism: Homo sapiens.

MAGEB1 is acted on by [expression control] CEBPB, EP300, FOXA1, FOXA2, HDAC2, HEY1, RXRA, TCF7L2.